Class: enzyme

Ligands:
Approved drug: cobimetinib (allosteric modulator, negative; pIC50 5.0; human; PMID 24900486)
compound 11 [PMID: 26431428] (inhibitor, inhibition; pIC50 5.3; human; PMID 26431428)
compound 1k [PMID: 35912476] (inhibitor, inhibition; pIC50 8.4; human; PMID 35912476)

Target: mitogen-activated protein kinase kinase 7
Family: STE7 family
Genes: human MAP2K7; mouse Map2k7; rat Map2k7